Curated chemical-gene interactions, Comparative Toxicogenomics Database
Organism: Rattus norvegicus

Interactions in context:
- the compound analog binds to and results in decreased activity of DRD2 protein (PMID 12130853)
- the compound analog binds to and results in decreased activity of HTR3A protein (PMID 12130853)

Compound: Benzamides (MeSH D001549)
